HEL2 (SGD:S000002674)
Organism: Saccharomyces cerevisiae S288C
Type: Gene Ontology causal activity model

Annotated activities:
- HEL2 acts in mRNA destabilization [PMID 31532761]
- HEL2 acts in histone catabolic process [PMID 22570702]
- HEL2 acts in negative regulation of gene expression [PMID 31532761]
- HEL2 has ubiquitin protein ligase activity; input HHF1; input HHF2 [PMID 22570702]
- HEL2 has zinc ion binding [PMID 30358795]
Other statements:
- HEL2 (located in cytoplasm) [PMID 14562095]